Developments in Genetics: Better Management of Ovarian Cancer Patients
Developments in Genetics: Better Management of Ovarian Cancer Patients. Ovidiu-Virgil Maioru, et al. Int J Mol Sci. 2023 Nov;24(21). PMC10647767, F8

RAS signaling pathway

Possible Homo sapiens genes, matched automatically to the figure's text: EGF, MTOR, STAT3
